RHEA:52484: 3-hydroxy-1,2-didehydro-2,3-dihydrotabersonine reductase

Enzyme classification: EC 1.1.99.41, 3-hydroxy-1,2-didehydro-2,3-dihydrotabersonine reductase
Equation: (3R)-3-hydroxy-16-methoxy-2,3-dihydrotabersonine + A = (3R)-1,2-didehydro-3-hydroxy-16-methoxy-2,3-dihydrotabersonine + AH2
Left side:
- (3R)-3-hydroxy-16-methoxy-2,3-dihydrotabersonine [3-hydroxy-16-methoxy-2,3-dihydrotabersoninium]: CHEBI:58485; formula C22H29N2O4, charge 1; SMILES CC[C@]12C=CC[NH+]3CC[C@@]4(c5ccc(OC)cc5N[C@H]4[C@@](O)(C(=O)OC)C1)[C@@H]32
- A [hydrogen acceptor]: CHEBI:13193; formula R, charge 0; SMILES *
Right side:
- (3R)-1,2-didehydro-3-hydroxy-16-methoxy-2,3-dihydrotabersonine [(3R)-1,2-didehydro-3-hydroxy-16-methoxy-2,3-dihydrotabersoninium]: CHEBI:136640; formula C22H27N2O4, charge 1; SMILES CC[C@]12C=CC[NH+]3CC[C@]4(C(=Nc5cc(OC)ccc54)[C@@](O)(C(=O)OC)C1)[C@@H]32
- AH2 [hydrogen donor]: CHEBI:17499; formula H2R, charge 0; SMILES [H]*[H]
Reaction SMILES (left to right): CC[C@]12C=CC[NH+]3CC[C@@]4(C5=C(C=C(OC)C=C5)N[C@H]4[C@@](O)(C(=O)OC)C1)[C@@H]32.*>>[H][C@]12[NH+]3CC=C[C@@]1(CC)C[C@](O)(C(=O)OC)C1=NC4=C(C=CC(OC)=C4)[C@@]12CC3.[H]*[H]
Status: approved, chemically balanced.
Cross-references: MetaCyc RXN-18618; KEGG R11777

Enzymes curated in Swiss-Prot (1 proteins, 1 organisms):
- Catharanthus roseus (Madagascar periwinkle) (Vinca rosea): T3R, 16-methoxy-2,3-dihydro-3-hydroxytabersonine synthase (A0A161CAI1; experimental; PMID:25918424)

Literature: PMID:25918424
